3alpha,7alpha-dihydroxy-5beta-cholestan-26-al (Homo sapiens): relations recorded in Recon X
These relations were computed from reaction records, so a cited paper may support only one of the underlying steps.

3alpha,7alpha-dihydroxy-5beta-cholestan-26-al is produced from 3alpha,7alpha-dihydroxy-5beta-cholestan-26-oic acid [PMID 8155713, 9538213, 9660774, 11182138]; 5beta-cholestane-3alpha,7alpha,26-triol [PMID 1708392, 5487878, 6338006, 6379302, 9660774].
3alpha,7alpha-dihydroxy-5beta-cholestan-26-al is used to produce 3alpha,7alpha-dihydroxy-5beta-cholestan-26-oic acid [PMID 1708392, 8155713, 9538213, 9660774, 11182138]; 5beta-cholestane-3alpha,7alpha,26-triol [PMID 5487878, 6338006, 6379302, 9660774].